Glycolysis in Mycoplasma mobile (strain ATCC 43663 / 163K / NCTC 11711) (Mesomycoplasma mobile)

Class: Carbohydrate degradation

Sub-pathway: D-glyceraldehyde 3-phosphate and glycerone phosphate from D-glucose
Step 2 of 4: Glucose-6-phosphate isomerase, gene pgi (MMOB5540), UniProt Q6KH90, EC 5.3.1.9
  alpha-D-glucose 6-phosphate = beta-D-fructose 6-phosphate [RHEA:11816]
  Location: Cytoplasm
  Function: Catalyzes the reversible isomerization of glucose-6-phosphate to fructose-6-phosphate.
  Evidence for the pathway: by sequence model
Step 3 of 4: ATP-dependent 6-phosphofructokinase, gene pfkA (MMOB3200), UniProt Q6KHX0, EC 2.7.1.11
  beta-D-fructose 6-phosphate + ATP = beta-D-fructose 1,6-bisphosphate + ADP + H(+) [RHEA:16109]
  Cofactors: Mg(2+)
  Regulation: Allosterically activated by ADP and other diphosphonucleosides, and allosterically inhibited by phosphoenolpyruvate.
  Location: Cytoplasm
  Evidence for the pathway: by sequence model

Sub-pathway: D-glyceraldehyde 3-phosphate from glycerone phosphate
Step 1 of 1: Triosephosphate isomerase, gene tpiA (MMOB4190), UniProt Q6KHM5, EC 5.3.1.1
  D-glyceraldehyde 3-phosphate = dihydroxyacetone phosphate [RHEA:18585]
  Location: Cytoplasm
  Evidence for the pathway: by sequence model

Sub-pathway: pyruvate from D-glyceraldehyde 3-phosphate
Step 3 of 5: 2,3-bisphosphoglycerate-independent phosphoglycerate mutase, gene gpmI (MMOB3310), UniProt Q6KHV9, EC 5.4.2.12
  (2R)-2-phosphoglycerate = (2R)-3-phosphoglycerate [RHEA:15901]
  Cofactors: Mn(2+)
  Evidence for the pathway: by sequence model
Step 4 of 5: Enolase, gene eno (MMOB1800), UniProt Q6KIB0, EC 4.2.1.11
  (2R)-2-phosphoglycerate = phosphoenolpyruvate + H2O [RHEA:10164]
  Cofactors: Mg(2+)
  Location: Cytoplasm. Secreted. Cell surface
  Evidence for the pathway: by sequence model
